A KEGG ortholog group

[Functional classification]
KEGG Orthology (KO) > Brite Hierarchies > Protein families: metabolism > Peptidases and inhibitors
Peptidases and inhibitors > Serine peptidases > Family S54: Rhomboid family

The ortholog described above: rhombosortase
KEGG ortholog K28165
Symbol: rrtA

[Cross-references]
COG: COG0705

[References]
Roberts CS et al. Differential processing of VesB by two rhomboid proteases in Vibrio cholerae. mBio 15:e0127024 (2024) PMID:39136457
Gadwal S et al. C-terminal processing of GlyGly-CTERM containing proteins by rhombosortase in Vibrio cholerae. PLoS Pathog 14:e1007341 (2018) PMID:30352106
